Acin1 (apoptotic chromatin condensation inducer 1)
Rattus norvegicus, PhosphoSitePlus regulatory sites

Protein type: Apoptosis; RNA splicing; RNA-binding; Spliceosome
UniProt: E9PST5

Modified sites with a known effect (1):
- S1180 phosphorylation: GPRSRSRsRDRRRKE | domain RSB_motif | function: protein stabilization | note: S1180 phosphorylation prevents proteolytic degradation of acinus and blocks chromatin condensation in vivo and in vitro | PMID 16177823
